OptFlux repository model iOD907: Alanine, aspartate and glutamate metabolism and Purine metabolism
Organism: Kluyveromyces lactis NRRL Y-1140
3 reactions and 3 genes.

reaction | equation | compartment | EC | gene rule | PMID
01385: R01072 C3 (L-Glutamine+5-Phospho-alpha-D-ribose1-diphosphate+H2O=>5-Phosphoribosylamine+Diphosphate+L-Glutamate) | C00001 H2O + C00064 L-Glutamine + C00119_5-Phospho-alpha-D-ribose 1-diphosphate_C5H13O14P3 => C03090 5-Phosphoribosylamine + C00013 Diphosphate + C00025 L-Glutamate | cytoplasmic | 2.4.2.14 | ADE4_KLULA_KLLA0A10109g | -
01403: R01135 C3 (GTP+IMP+L-Aspartate=>GDP+Orthophosphate+N6-(1,2-Dicarboxyethyl)-AMP) | C00044 GTP + C00130 IMP + C00049 L-Aspartate => C03794 N6-(1,2-Dicarboxyethyl)-AMP + C00035 GDP + C00009 Orthophosphate | cytoplasmic | 6.3.4.4 | ADE12_KLULA_KLLA0D19426g | -
00807: R01083 C3 (N6-(1,2-Dicarboxyethyl)-AMP=>Fumarate+AMP) | C03794 N6-(1,2-Dicarboxyethyl)-AMP => C00020 AMP + C00122 Fumarate | cytoplasmic | 4.3.2.2 | ADE13_KLULA_KLLA0B13189g | -